MPV17L2
Organism: Homo sapiens
Identifier: Q567V2
Protein name: Mpv17-like protein 2

Regulation collected from pathway and interaction resources:
1. AR (Androgen receptor) regulates transcription of MPV17L2 [HTRIdb; PMID 20610535]

Intercellular roles and location: intracellular, transmembrane